Peptidomimetics
Felis catus, Comparative Toxicogenomics Database, MeSH D057786

Effects on cell and tissue processes:
- Peptidomimetics results in decreased viral life cycle, in Kidney, Cell Line (PMID 28216367)
